One subsystem of iECH74115_1262, a genome-scale metabolic model of Escherichia coli O157:H7 str. EC4115: 11 reactions.

reaction | equation | compartment | EC | gene rule | PMID
Butyrate transport via proton symport, reversible (periplasm) | Butyrate (n-C4:0) [periplasm] + H+ [periplasm] ⇌ Butyrate (n-C4:0) [cytosol] + H+ [cytosol] | several | - | - | -
2-O-alpha-mannosyl-D-glycerate transport via PEP:Pyr PTS (periplasm) | 2(alpha-D-Mannosyl)-D-glycerate [periplasm] + Phosphoenolpyruvate [cytosol] → 2(alpha-D-Mannosyl-6-phosphate)-D-glycerate [cytosol] + Pyruvate [cytosol] | several | - | - | -
L-idonate transport via proton symport, reversible (periplasm) | H+ [periplasm] + L-Idonate [periplasm] ⇌ H+ [cytosol] + L-Idonate [cytosol] | several | 3.6.3 | - | -
5-Dehydro-D-gluconate transport via proton symport, reversible (periplasm) | 5-Dehydro-D-gluconate [periplasm] + H+ [periplasm] ⇌ 5-Dehydro-D-gluconate [cytosol] + H+ [cytosol] | several | - | - | -
L-xylulose transport in via proton symport (periplasm) | H+ [periplasm] + L-Xylulose [periplasm] → H+ [cytosol] + L-Xylulose [cytosol] | several | - | - | -
D-allose transport via ABC system (periplasm) | D-Allose [periplasm] + ATP [cytosol] + H2O [cytosol] → ADP [cytosol] + D-Allose [cytosol] + H+ [cytosol] + Phosphate [cytosol] | several | - | - | -
Xanthosine transport via proton symport (periplasm) | H+ [periplasm] + Xanthosine [periplasm] ⇌ H+ [cytosol] + Xanthosine [cytosol] | several | - | - | -
Uridine transport in via proton symport (periplasm) | H+ [periplasm] + Uridine [periplasm] ⇌ H+ [cytosol] + Uridine [cytosol] | several | - | - | -
S-methylmethionine permease (periplasm) | H+ [periplasm] + S-Methyl-L-methionine [periplasm] → H+ [cytosol] + S-Methyl-L-methionine [cytosol] | several | - | - | -
Acetoacetate transport via proton symport  (periplasm) | Acetoacetate [periplasm] + H+ [periplasm] ⇌ Acetoacetate [cytosol] + H+ [cytosol] | several | - | - | -
Cytidine transport in via proton symport (periplasm) | Cytidine [periplasm] + H+ [periplasm] ⇌ Cytidine [cytosol] + H+ [cytosol] | several | - | - | -

Subsystem: Transport; Inner Membrane